Glycine biosynthesis in Metamycoplasma arthritidis (strain 158L3-1) (Mycoplasma arthritidis)

Class: Amino-acid biosynthesis

Sub-pathway: glycine from L-serine
Step 1 of 1: Serine hydroxymethyltransferase, gene glyA (MARTH_orf743), UniProt B3PN94, EC 2.1.2.1
  (6R)-5,10-methylene-5,6,7,8-tetrahydrofolate + glycine + H2O = (6S)-5,6,7,8-tetrahydrofolate + L-serine [RHEA:15481]
  Cofactors: pyridoxal 5'-phosphate
  Location: Cytoplasm
  Evidence for the pathway: by sequence model
